DENND4C: pathway-derived functional interactions
Reactome functional interaction network. Organism: Homo sapiens.

DENND4C acts on [catalysis] CHM, CHML, GDI1, GDI2, RAB10.